A KEGG ortholog group

Functional classification
- KEGG Orthology (KO) > Not Included in Pathway or Brite > Unclassified: metabolism > Enzymes with EC numbers

Name of this ortholog: NADH-dependent FMN reductase
KEGG ortholog K27594
Symbol: asuE2
EC: 1.5.1.-

Cross-references
- COG: COG1853
- GO: 0052874

References
- Rui Z et al. Tandem enzymatic oxygenations in biosynthesis of epoxyquinone pharmacophore of manumycin-type metabolites. Chem Biol 20:879-87 (2013) PMID:23890006
